Organism: Homo sapiens

Regulation collected from pathway and interaction resources:
- TRIM28 (Transcription intermediary factor 1-beta) acts on [this gene product] [BioGRID, HINT, HPRD, IntAct, Lit-BM-17, PhosphoPoint, SPIKE; PMID 20675861, 10330177, 29955894, 33961781, 35271311, 10562550, 20936779, 11336697, 20850016, 21888893, 27705803, 17145710]
- RPS6KA5 (Ribosomal protein S6 kinase alpha-5) acts on [this gene product] [PhosphoSite; PMID 16531993, 17242207, 19567367, 25216677]
- PIM1 (Serine/threonine-protein kinase pim-1) acts on [this gene product] [HPRD, Lit-BM-17, PhosphoPoint, REACH, SPIKE, Sparser; PMID 10664448, 25040935, 16713569]
- TRIM24 (Transcription intermediary factor 1-alpha) acts on [this gene product] [HPRD, PhosphoPoint, SPIKE; PMID 10562550, 16713569]
- ATR (Serine/threonine-protein kinase ATR) acts on [this gene product] [SPIKE; PMID 18077418]
- PRKACA (cAMP-dependent protein kinase catalytic subunit alpha) activates [this gene product] [HPRD, PhosphoSite, SIGNOR, iPTMnet, phosphoELM; PMID 16531993]
- PRKACB (cAMP-dependent protein kinase catalytic subunit beta) acts on [this gene product] [NetworKIN, iPTMnet; PMID 17570479]
- Signalling regulators without a cited paper, each acts on [this gene product]: AKT1 [PhosphoSite]; PRKACG [iPTMnet]
- E2F4 (Transcription factor E2F4) regulates transcription of [this gene product] [HTRIdb, PAZAR, ReMap, DoRothEA confidence B; PMID 17531812]
- FOXP3 (Forkhead box protein P3) regulates transcription of [this gene product] [HTRIdb; PMID 20554955]
- MYC (Myc proto-oncogene protein) induces transcription of [this gene product] [DoRothEA-A, HTRI, HTRIdb, ReMap, RegNetwork, TFactS, TRED, DoRothEA confidence A; PMID 12747840]
- hsa-miR-30a-5p targets the mRNA of [this gene product] [miRTarBase; PMID 26333808]
- Rian acts on [this gene product] [lncrnadb; PMID 21874018]
- Phosphorylation at Thr55 by AKT1 [PhosphoSite]
- Phosphorylation at Thr89 by AKT1 [PhosphoSite]
- Phosphorylation at Ser93 by PRKACA [HPRD, PhosphoSite, SIGNOR, phosphoELM; PMID 16531993]; RPS6KA5 [PhosphoSite]
- Binding partners, no direction known: ADNP [HINT, IntAct; PMID 21888893, 29795351, 33961781, 36950384]; ADNP2 [HINT, HuRI, IntAct; PMID 21888893, 33961781, 32296183]; ATXN7L2 [HPRD, SPIKE; PMID 16713569]; BARD1 [HINT, Lit-BM-17; PMID 25634209, 30874560, 32347575]; CBX1 [HINT, HPRD, SPIKE; PMID 11336697, 33961781, 35271311, 16713569]; [this gene product] [HINT, HPRD, IntAct; PMID 11336697, 15322135, 19486527, 21888893, 22514736, 28223359]; CBX5 [HINT, HPRD, SPIKE; PMID 11336697, 20562864, 33961781, 16713569]; EHMT2 [HINT, Lit-BM-17; PMID 17962312, 22514736, 33961781, 15200951, 27705803]; H1-4 [HINT, HPRD, Lit-BM-17; PMID 16127177, 22514736, 19144645]; LBR [DIP, HPRD, IntAct, Lit-BM-17, SPIKE; PMID 8663349, 16713569]; LRIF1 [HINT, HuRI, IntAct; PMID 23542155, 33961781, 32296183]; MGA [HINT, IntAct, Lit-BM-17, SPIKE; PMID 33961781, 20936779, 20850016, 27705803]; MIS12 [HINT, HPRD; PMID 15502821, 33961781]; MKI67 [HINT, HPRD, Lit-BM-17, SPIKE; PMID 11793364, 12485163, 16713569]; NSD3 [SPIKE; PMID 20936779]; PRR14 [HINT, HuRI, IntAct; PMID 33961781, 32296183]; SP100 [DIP, HINT, HPRD, HuRI, Lit-BM-17, SPIKE; PMID 9636146, 9636147, 16713569]; SUV39H1 [HINT, HuRI, IntAct; PMID 33961781, 32296183]; TAF4 [HPRD, LMPID; PMID 11959914]; ZNF280C [HINT, HuRI, IntAct; PMID 33961781, 32296183]

Intercellular roles and location: intracellular

Target: CBX3
Identifier: Q13185
Protein name: Chromobox protein homolog 3